D-xylose degradation in Candida boidinii (Yeast)

Class: Carbohydrate metabolism

Member: NADPH-dependent D-xylose reductase, gene XYL1, UniProt Q8X195, EC 1.1.1.430, 1.1.1.431
  D-xylose + NADH + H(+) => xylitol + NAD(+) [RHEA:27441] PMID:12721450, PMID:19693930
  D-xylose + NADPH + H(+) => xylitol + NADP(+) [RHEA:27445] PMID:12721450, PMID:19693930
  Function: Catalyzes the initial reaction in the xylose utilization pathway by reducing D-xylose into xylitol. Xylose is a major component of hemicelluloses such as xylan. Most fungi utilize D-xylose via three enzymatic reactions, xylose reductase (XR), xylitol dehydrogenase (XDH), and xylulokinase, to form xylulose 5-phosphate, which enters pentose phosphate pathway.Has a preference for NADPH, but can also utilize NADH as cosubstrate.
  Evidence for the pathway: experimental (PMID:12721450, PMID:19693930)
